Computational simulation of eicosanoid profile in ATP-stimulated BMDM
Modeling of Eicosanoid Fluxes Reveals Functional Coupling between Cyclooxygenases and Terminal Synthases. Yasuyuki Kihara, et al. Biophys J. 2014 Feb 18;106(4):966-975. PMC3945033, F2

Computational simulation of eicosanoid profile in ATP-stimulated BMDM (for dataset A). (A) Simplified COX (left side) and LOX (right side) pathway maps are shown. (Rectangles) Enzymes; (ellipses) lipid metabolites. (Shaded) Unmeasured metabolites. (Arrows) Enzymatic and nonenzymatic reactions. (∅) Additional metabolic pathways including degradation. The simulation results for COX (B) and LOX (C) metabolites are shown. The experimental data (Exp) for ATP-treated (Trt) and control (Ctrl) represent mean ± SE (n = 3). The simulation results (Fit) are shown (solid and shaded curves, respectively) for Trt and Ctrl.

Possible Homo sapiens genes, matched automatically to the figure's text: ALOX15, PTGES, PTGS1, PTGS2, ALOX5, PTGDS, TBXAS1, LTA, HPGD, LTA4H, CTRL
